MIR548X (Homo sapiens): relations recorded in Comparative Toxicogenomics Database

MIR548X is affected by chromium(6+) [PMID 35101437].